Tecovirimat Drug Metabolism (SMP0130841, PW132509)

Organism: Homo sapiens
Category: Metabolite Pathway / Metabolic

Summary:
Tecovirimat is a drug that is not metabolized by the human body as determined by current research and biotransformer analysis. Tecovirimat passes through the liver and is then excreted from the body mainly through the kidney.

Proteins:
Solute carrier organic anion transporter family member 1B1 (SLCO1B1, Q9Y6L6)

Compounds and other labels in the diagram:
Liver

References:
PMID 29126136, PMID 10358072, PMID 10601278, PMID 10644574